Proposed metabolic pathway of thalidomide
Human Cytochrome P450 Oxidation of 5-Hydroxythalidomide and Pomalidomide, an Amino Analog of Thalidomide. Goutam Chowdhury, et al. Chem Res Toxicol. ;27(1):147-156. PMC3929586, S1

Text mining of the figure suggests these Mus musculus genes: 3a4, gs, Gs
